Pathway figure: Hepatic synthesis of glutathione and nutritional substrates, co-factors, and other nutrients that influence metabolism
Paper: A Review of Dietary (Phyto)Nutrients for Glutathione Support. Deanna M. Minich, et al. Nutrients. 2019 Sep;11(9):2073. PMC6770193, F1

Caption: Hepatic synthesis of glutathione and nutritional substrates, co-factors, and other nutrients that influence metabolism. Key: 5-Methyl-tetrahydrofolate (5MTHF), system alanine–serine–cysteine (ASC), cystathionine-β-synthase (CBS), cystathionine gamma-lyase (CGL), electrophile response element (EpRE), glutathione-S-transferase (GST), glutamate cysteine ligase (GCL), glutathione reductase (GRx), glutathione peroxidase (GPx), glutathione synthetase (GSx), hydrogen peroxide (H2O2), Nuclear factor erythroid factor-2-related factor 2 (Nrf2), S-adenosylmethionine (SAMe), S-adenosylhomocysteine (SAH), tetrahydrofolate (THF), thioredoxin reductase 1 (TRR1), water (H2O), cystine/glutamate antiporter system (xc−). Description: Folic acid is reduced to THF and converted to 5MTHF which can subsequently be transferred to homocysteine and generate methionine. Methionine forms SAMe, which produces SAH from methylation reactions. SAH is hydrolyzed to homocysteine. Homocysteine can either regenerate methionine or be directed to the trans-sulfuration pathway forming cystathionine via the catalytic activity of CBS and serine. CGL cleaves the sulfur–gamma carbon bond of cystathionine, resulting in the release of cysteine which can be used by GCL and GSx to form glutathione. Extracellular cysteine can be either taken up by the cysteine transporter ASC or oxidized to cystine and taken up by system xc−. N-acetylcysteine can donate cysteine or reduce plasma cystine to cysteine. Intracellular cystine is reduced to cysteine via TRR1 or glutathione. The synthesis of γ-glutamyl cysteine is catalyzed by GCL from cysteine and glutamate, and the addition of glycine to γ-glutamyl cysteine via GSx generates glutathione. GPx catalyzes the reduction of H2O2 by glutathione and forms reduced glutathione which is then recycled to glutathione by GRx. Glutathione can also form adducts and conjugate xenobiotics via GST. Oxidative stress activates the Nrf2 pathway which induces EpRE-dependent gene expression of enzymes involved in glutathione metabolism, including GCL, GSx, GPx, and GST, to re-establish cellular redox homeostasis. Modified and developed from [,,,,].
